SynGO synapse annotation of Rims1
Organism: Mus musculus
Type: Gene Ontology causal activity model
Rationale: Figure 2C-F: RIM1/2 cDKO neurons showed more than 95% reduction in NPY-mCherry-labeled DCV fusion events upon stimulation compared to WT. Figure S3 C-G: The extrasynaptic events in RIM cDKO neurons lasted within 1 s (S3 E, indicated by a red bar), and were not detected as NPY-pHluorin-labeled fusion events. Figure S3 H: The total number of NPY-mCherry puncta was not altered between the genotypes. Figure S3 J-L: The loss of DCV fusion in RIM cDKO neurons was confirmed using BDNF-pHluorin as an independent reporter for neuromodulator release. Figure S6A-F: DCV fusion was strongly reduced in RIM1-deficient neurons (RIM1-/-, RIM2+/+ and RIM1-/-, RIM2+/-) and RIM2-deficient neurons heterozygous for RIM1 further denoting the role of RIM1 in the regulation of presynaptic dense-core vesicle exocytosis.. Experimental description: Homozygous double conditional RIM1αβ/RIM2αβγ mutant mice described previously (Kaeser et al., 2011, Kaeser et al., 2008) were used for timed mating of homozygous cDKO mice. All newborn (P1) RIM cDKO mice used for experiments were genotyped by PCR (Kaeser et al., 2011)
Gene products: Rims1

Annotated activities:
1. activity of Rims1 [cell-based assay, green fluorescent protein reporter gene assay, knockout: PMID 31679900]
   part of: presynaptic dense core vesicle exocytosis (occurs in hippocampal formation) [PMID 31679900]